Curated chemical-gene interactions, Comparative Toxicogenomics Database
Organism: Rodentia

Interactions in context:
- the compound inhibits the reaction [Morphine results in increased expression of BDNF mRNA] (PMID 15647486)
- the compound inhibits the reaction [Morphine results in increased phosphorylation of MAPK1 protein] (PMID 15647486)
- the compound inhibits the reaction [Morphine results in increased phosphorylation of MAPK3 protein] (PMID 15647486)

Compound: Naloxone (MeSH D009270)
